A KEGG ortholog group

Pathways
  Lipoarabinomannan (LAM) biosynthesis (map00571)

Functional classification
  KEGG Orthology (KO) > Brite Hierarchies > Protein families: metabolism > Glycosyltransferases
  Glycosyltransferases > Polysaccharide > Bacterial polysaccharide (excluding LPS)

Name of this ortholog: alpha-1,6-mannosyltransferase
KEGG ortholog K14337
Symbol: mptA
EC: 2.4.1.-

Genes in model organisms
  Mycobacterium tuberculosis H37Rv: mptA

References
  Mishra AK et al. Identification of an alpha(1-->6) mannopyranosyltransferase (MptA), involved in Corynebacterium glutamicum lipomanann biosynthesis, and identification of its orthologue in Mycobacterium tuberculosis. Mol Microbiol 65:1503-17 (2007) doi:10.1111/j.1365-2958.2007.05884.x
